superpathway of pterocarpan biosynthesis (via daidzein) (MetaCyc pathway; reactions matched in BKMS-react)

- 2-hydroxyisoflavanone dehydratase (EC 4.2.1.105): 2,4',7-trihydroxyisoflavanone = daidzein + H2O
   note: natural substrates
   ids: KEGG R07317; MetaCyc RXN-3284; SABIO-RK 8492; BRENDA BR48537
Gene names in square brackets are Swiss-Prot proteins with that EC number.